# GALNTL1 protein (gene GALNTL1, UniProt A6QLD9, BMDBP01918)

Organism: Bos taurus
Type: enzyme
General function: Involved in calcium ion binding

## Associated metabolites
Sucrose; Calcium; Manganese

## Pathways
Protein glycosylation; Protein modification